Relations of Homo sapiens TSPAN31 in Comparative Toxicogenomics Database, through Pathway Commons
This database curates links between chemicals and genes. Its gene-to-gene pairs are inferred by rule, often only because both genes are linked to the same chemical, so the cited papers may not show a direct effect.

TSPAN31 has its expression controlled by INS [PMID 28628672].
TSPAN31 has its state changed by ABCC1 [PMID 12018890, 23052202, 26598702]; AQP9 [PMID 15336539, 16968895, 19100828, 23563754, 25953102, 26598702]; CSF3 [PMID 22940758, 26598702]; SLC2A1 [PMID 17064664, 26598702].
TSPAN31 is affected by 3-isobutyl-1-methyl-7H-xanthine [PMID 28628672]; 4-hydroxynon-2-enal [PMID 12419474]; 5-aza-2'-deoxycytidine [PMID 23300844]; Arsenic Trioxide [PMID 26598702]; CGP 52608 [PMID 28238834]; Copper [PMID 20971185]; Enterolactone [PMID 19167446]; N(alpha)-methyl-L-tryptophan [PMID 31054353]; Resveratrol [PMID 19167446]; acrylamide [PMID 32763439]; all-trans-retinoic acid [PMID 33167477]; aristolochic acid A [PMID 33212167]; bisphenol A [PMID 28628672]; cadmium atom [PMID 23369406, 35301059]; calcitriol [PMID 21592394]; cisplatin [PMID 23300844]; cobalt dichloride [PMID 19320972, 19376846]; coumestrol [PMID 19167446]; dexamethasone [PMID 28628672]; indometacin [PMID 28628672]; methylarsonous acid [PMID 23487506]; paracetamol [PMID 22230336]; silicon dioxide [PMID 25895662]; sodium arsenite [PMID 12016162, 34032870]; tert-butyl hydroperoxide [PMID 12419474].
TSPAN31 is affected by testosterone [PMID 21592394]; valproic acid [PMID 23179753, 27188386]; vorinostat [PMID 27188386].
TSPAN31 is in a complex with RORA.